Text mining of the figure suggests these Homo sapiens genes: HSPA5, ATF6, EIF2A, SLC7A2, SLC3A2, ATF4, GPX4, LPCAT3, SLC7A11

Caption: ERS and ferroptosis. (1). PERK can oligomerize and undergo trans-autophosphorylation under ERS conditions, inhibiting protein translation by phosphorylating eIF2α, thereby reducing the entry of proteins into the overloaded ER. The phosphorylation of eIF2α by PERK selectively translates the mRNA of ATF4, alleviating ERS. The activation of the PERK pathway in the short term can protect cells by inhibiting protein synthesis and reducing unfolded proteins in the ER. However, the long-term activation of the PERK pathway can damage cell viability. The sustained activation of the PERK pathway can induce the accumulation of CHOP and the expression of CHAC1, inhibiting SLC7A11 and GSH, and promoting the occurrence of ferroptosis. On the other hand, ATF4-mediated HSPA5 expression prevents the degradation of GPX4, inhibiting ferroptosis. (2). Under ERS conditions, ATF6 is released from the HSPA5 complex and transferred to the Golgi apparatus in vesicles. ATF6 is sequentially cleaved by S1P and S2P, releasing transcriptionally active ATF6. Active ATF6 leads to increased HSPA5 expression, which promotes the correct folding and transport of unfolded or misfolded proteins and further affects the sensitivity of cells to ferroptosis by the binding of HSPA5 to GPX4, thereby alleviating ERS and maintaining the normal function of the ER. (3). When unfolded proteins accumulate in the ER, IRE1 undergoes dimerization and trans-autophosphorylation, promoting ER protein folding, secretion, and activation of phospholipid biosynthesis and ER-associated degradation pathways. If ERS continues or worsens, IRE1α is further activated. The mRNA transcripts of GCL subunits (GCL) and SLC7A11 are newly identified targets of IRE1α negative regulation (Jiang et al., 2024). IRE1α determines the sensitivity of cells to RSL3 and ferroptosis by negatively regulating SLC7A11 and GCL. PERK, protein kinase RNA-like endoplasmic reticulum kinase; eIF2α, eukaryotic translation initiation factor; ATF4, transcription factor 4; CHOP, C/EBP homologous protein; S1P, site-1 protease; S2P, site-2 protease; CHAC1, glutathione-specific gamma-glutamylcyclotransferase 1; P53, cellular tumor antigen p53; ATF6, transcription factor 6; IRE1α, inositol-requiring kinase 1α
Paper: Insights into targeted ferroptosis in mechanisms, biology, and role of Alzheimer's disease: an update. Bingyuan Zhou, et al. Front Aging Neurosci. 2025;17(NA). PMC12319056, F4
Pathway figure: ERS and ferroptosis
